An enzyme class
Reactions measured:
- ATP + 2,3-Bisphospho-D-glycerate <-> ADP + Phosphate + Cyclic 2,3-bisphospho-D-glycerate

EC 6.5, Forming phosphoric ester bonds (SABIO-RK enzyme)
Class: Ligases > Forming phosphoric ester bonds